General schematic of base excision repair following methyl base damage
Methylating agents and DNA repair responses: methylated bases and sources of strand breaks. Michael D. Wyatt, et al. Chem Res Toxicol. ;19(12):1580-1594. PMC2542901, F4

General schematic of base excision repair following methyl base damage. The first step is carried out by a DNA glycosylase, which produces an abasic site. The second step is carried out by an AP endonuclease, which creates a nick 5′- to the abasic site. DNA synthesis replaces a single nucleotide (short patch) or several nucleotides (long patch). The 5′-dRP group is removed by 5′-dRP lyase (short patch) or as part of an overhang by a ‘flap’ endonuclease (long patch). DNA ligase seals the nick to complete the pathway. Incomplete BER intermediates, in particular the 5′-dRP group, are thought to lead to downstream consequences such as chromosomal aberrations and toxicity.
